Pathway figure: Folic Acid Homeostasis and Its Pathways Related to Hepatic Oxidation in Adolescent Rats Exposed to Binge Drinking
Paper: Folic Acid Homeostasis and Its Pathways Related to Hepatic Oxidation in Adolescent Rats Exposed to Binge Drinking. María del Carmen Gallego-Lopez, et al. Antioxidants (Basel). 2022 Feb;11(2):362. PMC8868551, F8a
Automatic matches of the figure's words to Homo sapiens gene names (unchecked): NOX1, RNASE3, CAT, CRAT, GLYAT, AVP, ADH1A, ADH1B, ADH1C, ADH4, ADH5, ADH6, ADH7, ADHFE1, CYP2E1, DHFR, ALDH1A1, ALDH1A2, ALDH1A3, ALDH2, ALDH3A1, ALDH3A2, ALDH3B1, ALDH5A1, ALDH7A1, ALDH9A1, NOX4, ACSM3, ATP8A2, GPX1, GPX2, GPX3, GPX4, GPX5, GPX6, GPX7, GPX8

Caption: (A) BD in adolescence increases the hepatic production of ROS and RNS, causing oxidative and nitrosative stress leading to apoptosis. BD stimulates the pro-oxidant enzymes CYP2E1 and NOX1, increasing cytosolic ROS generation, and NOX4 activity, increasing ROS mitochondrial generation and cytochrome C expulsion, contributing to apoptosis. BD affects the antioxidant enzymatic defense system, increasing SOD and CAT activities and decreasing GPx activity, but lipid and protein oxidation appears. BD affects the methionine cycle and the transsulfuration pathway, leading to depletion in GSH levels and HHcy. BD reduces the expression of DHFR, decreasing the cofactor BH4 and increasing the uncoupled form of eNOS, producing RNS and protein nitration. BD also leads to a hepatic depletion of FA, which could be implicated in all these actions. (B) FA antioxidant pathways against hepatic oxidation induced by BD in adolescence. FA supplementation to BD rats manages to reduce the oxidation of lipids and proteins, as well as protein nitration and apoptosis. It decreases the expression of the pro-oxidant enzymes NOX1 and NOX4, avoiding ROS generation and apoptosis. FA restores the balance of the antioxidant enzymatic defense system. Due to its participation in the methionine cycle and the transsulfuration pathway, it increases the levels of the antioxidant GSH and decreases the pro-oxidant Hcy. FA also increases the expression of DHFR and BH4 viability, increasing the stability of coupled eNOS, avoiding RNS generation and nitrosative damage.
